Intracellular source/sink in Staphylococcus aureus subsp. aureus N315
Subsystem of iSB619, a genome-scale metabolic model of Staphylococcus aureus subsp. aureus N315. It holds 2 reactions.

Boundary reactions, cytosol, leaves the system: S-Adenosyl-L-homocysteine; Glycolate.